Adenosine deaminase CECR1 (gene CECR1, UniProt Q9NZK5, HMDBP11629, locus 22q11.2); also called Cat eye syndrome critical region protein 1

Organism: Homo sapiens
EC: 3.5.4.4
Specific function: Adenosine deaminase that may contribute to the degradation of extracellular adenosine, a signaling molecule that controls a variety of cellular responses. Requires elevated adenosine levels for optimal enzyme activity. Binds to cell surfaces via proteoglycans and may play a role in the regulation of cell proliferation and differentiation, independently of its enzyme activity.
Domains: A_deaminase_N (PF08451)

Associated metabolites
Adenosine; Water; Inosine; Ammonia

Gene Ontology
Biological process: hypoxanthine salvage; purine ribonucleoside monophosphate biosynthetic process; inosine biosynthetic process; adenosine catabolic process; multicellular organismal development
Cellular component: Golgi apparatus; extracellular space
Molecular function: heparin binding; proteoglycan binding; growth factor activity; adenosine receptor binding; zinc ion binding; metal ion binding; adenosine deaminase activity